Automatic matches of the figure's words to Homo sapiens gene names (unchecked): FADD, BID, BAX, APAF1

Caption: Overview on the mechanisms of glutathione induced cell death. Apoptosis includes cellular shrinking, chromatin condensation and margination at the nuclear periphery with the eventual formation of membrane-bound apoptotic bodies that contain organelles, cytosol and nuclear fragments and are phagocytosed without triggering inflammatory processes. Depletion of GSH might be a prerequisite for the generation of ROS. GSH depletion and the concomitant decrease in GSH/GSSG ratio might increase the availability of GSSG to exert its redox signaling and modulate both intrinsic as well as extrinsic pathway of apoptosis. GSH depletion triggers the permeability transition pore of the mitochondria, the pro-apoptotic function of released Cyt C, the formation of the apoptosome, and the activation of executioner caspases and lead to intrinsic apoptosis pathway. Furthermore, GSH depletion might trigger aggregation of death receptors, activation of Fas/FasL and caspase-3.
Paper: Interaction between glutathione and Apoptosis in Systemic Lupus Erythematosus. Dilip Shah, et al. Autoimmun Rev. ;12(7):741-751. PMC3625500, Figure 5
Pathway figure: Overview on the mechanisms of glutathione induced cell death
